farrerol
Rattus norvegicus, Comparative Toxicogenomics Database, MeSH C015881

Farrerol results in increased phosphorylation of protein:
- Esr1 (PMID 17323972)

Interactions in context:
- farrerol inhibits the reaction [APP protein binds to APP protein] (PMID 17323972)
- farrerol inhibits the reaction [Glucose results in increased expression of CYBA mRNA] (PMID 31838053)
- farrerol inhibits the reaction [Glucose results in increased expression of CYBA protein] (PMID 31838053)
- farrerol inhibits the reaction [Glucose results in increased expression of FN1 mRNA] (PMID 31838053)
- farrerol inhibits the reaction [Glucose results in increased expression of FN1 protein] (PMID 31838053)
- farrerol inhibits the reaction [Glucose results in increased expression of IL1B mRNA] (PMID 31838053)
- farrerol inhibits the reaction [Glucose results in increased secretion of IL1B protein] (PMID 31838053)
- farrerol inhibits the reaction [Glucose results in increased expression of IL6 mRNA] (PMID 31838053)
- farrerol inhibits the reaction [Glucose results in increased secretion of IL6 protein] (PMID 31838053)
- farrerol inhibits the reaction [Glucose results in increased phosphorylation of MAPK1 protein] (PMID 31838053)
- farrerol inhibits the reaction [Glucose results in increased phosphorylation of MAPK3 protein] (PMID 31838053)
- farrerol inhibits the reaction [Glucose results in decreased expression of MMP2 mRNA] (PMID 31838053)
- farrerol inhibits the reaction [Glucose results in decreased expression of MMP2 protein] (PMID 31838053)
- farrerol inhibits the reaction [Glucose results in decreased expression of MMP9 mRNA] (PMID 31838053)
- farrerol inhibits the reaction [Glucose results in decreased expression of MMP9 protein] (PMID 31838053)
- farrerol inhibits the reaction [Glucose results in increased expression of NOX4 mRNA] (PMID 31838053)
- farrerol inhibits the reaction [Glucose results in increased expression of NOX4 protein] (PMID 31838053)
- farrerol inhibits the reaction [Glucose results in increased phosphorylation of SMAD2 protein] (PMID 31838053)
- farrerol inhibits the reaction [Glucose results in increased expression of SMAD4 protein] (PMID 31838053)
- farrerol inhibits the reaction [Glucose results in increased expression of TGFB1 protein] (PMID 31838053)
- farrerol inhibits the reaction [Glucose results in increased expression of TNF mRNA] (PMID 31838053)
- farrerol inhibits the reaction [Glucose results in increased secretion of TNF protein] (PMID 31838053)

Effects on cell and tissue processes:
- farrerol inhibits the reaction [Glucose results in increased cellular metabolic process], in Mesangial Cells, Cells, Cultured (PMID 31838053)
- NOX4 protein inhibits the reaction [farrerol inhibits the reaction [Glucose results in increased cellular metabolic process]], in Mesangial Cells, Cells, Cultured (PMID 31838053)
- farrerol inhibits the reaction [Glucose results in increased NAD(P)H oxidase H2O2-forming activity], in Mesangial Cells, Cells, Cultured (PMID 31838053)
- farrerol inhibits the reaction [Glucose results in increased reactive oxygen species biosynthetic process], in Mesangial Cells, Cells, Cultured, Intracellular Space (PMID 31838053)
- farrerol inhibits the reaction [[Glucose results in increased reactive oxygen species biosynthetic process] which results in increased abundance of Malondialdehyde], in Mesangial Cells, Cells, Cultured, Intracellular Space (PMID 31838053)
- NOX4 protein inhibits the reaction [farrerol inhibits the reaction [Glucose results in increased reactive oxygen species biosynthetic process]], in Mesangial Cells, Cells, Cultured, Intracellular Space (PMID 31838053)
- farrerol inhibits the reaction [Glucose results in decreased superoxide dismutase activity], in Mesangial Cells, Cells, Cultured (PMID 31838053)
